MNXR97095: Diacylglycerol kinase (16:0/18:1(11Z))

Reaction: 1,2-Diacyl-sn-glycerol (1-hexadecanoyl,2-(11Z)-octadecenoyl, 16:0/18:1(11Z)) (MNXM145578) + ATP (MNXM3) = 1-hexadecanoyl,2-(11Z)-octadecenoyl-sn-glycerol 3-phosphate (MNXM145834) + ADP (MNXM40333)
Not balanced or not checked.
Compounds:
- 1,2-Diacyl-sn-glycerol (1-hexadecanoyl,2-(11Z)-octadecenoyl, 16:0/18:1(11Z)) (MNXM145578; biggM:12dgr16018111Z)
- ATP (MNXM3; chebi:30616), C10H12N5O13P3, charge -4, SMILES NC1=NC=NC2=C1N=CN2[C@@H]1O[C@H](COP(=O)([O-])OP(=O)([O-])OP(=O)([O-])[O-])[C@@H](O)[C@H]1O
- 1-hexadecanoyl,2-(11Z)-octadecenoyl-sn-glycerol 3-phosphate (MNXM145834; biggM:pa16018111Z)
- ADP (MNXM40333; chebi:456216), C10H12N5O10P2, charge -3, SMILES NC1=NC=NC2=C1N=CN2[C@@H]1O[C@H](COP(=O)([O-])OP(=O)([O-])[O-])[C@@H](O)[C@H]1O

The same reaction in each source database:
- BiGG DAGK16018111Z (Diacylglycerol kinase (16:0/18:1(11Z))): ADP C10H12N5O10P2 + H+ + 1-hexadecanoyl,2-(11Z)-octadecenoyl-sn-glycerol 3-phosphate = ATP C10H12N5O13P3 + 1,2-Diacyl-sn-glycerol (1-hexadecanoyl,2-(11Z)-octadecenoyl, 16:0/18:1(11Z))
- ModelSEED rxn34876 (diacylglycerol kinase (16:0/18:1(11Z)); R_DAGK16018111Z): ATP + 1,2-Diacyl-sn-glycerol (1-hexadecanoyl,2-(11Z)-octadecenoyl, 16:0/18:1(11Z)) = ADP + H+ + 1-hexadecanoyl,2-(11Z)-octadecenoyl-sn-glycerol 3-phosphate
